Organism: Homo sapiens
Source: DisGeNet, disease

Members (2):
AKT1, MMP21

Category: Histiocytoma, Benign Fibrous